buclizine
Homo sapiens, Comparative Toxicogenomics Database, MeSH C046894

Buclizine results in decreased activity of protein:
- KCNH2 (PMID 28551711)
